# CDC like kinase 3
Class: enzyme
Family: CLK family
Genes: human CLK3; mouse Clk3; rat Clk3

Ligands:
- KH-CB19 (inhibitor, inhibition; pIC50 6.3; human; PMID 21276940)
- cirtuvivint (inhibitor, inhibition; pIC50 7.9; human)
- compound 3b [PMID: 23454515] (inhibitor, inhibition; pIC50 6.3; mouse; PMID 23454515)
- leucettine L41 (inhibitor, inhibition; pIC50 8.4; mouse; PMID 21615147)